Type: peptide

Targets:
1. FPR1 [Fpr1] (agonist, full agonist; pEC50 6.6; mouse; PMID 17948261, 11395373)
2. FPR2 [FPR2] (agonist, full agonist; pKd 6.5; human; PMID 12368905)

Ligand: annexin I